NALCN (Homo sapiens): relations recorded in Comparative Toxicogenomics Database
Gene-to-gene relations here were derived automatically, often by joining two papers through a shared chemical. They need not mean that one gene acts on the other.

NALCN has its expression controlled by TGFB1 [PMID 30165855].
NALCN is affected by 17beta-estradiol [PMID 30165855]; Aflatoxin B2 alpha [PMID 30157460]; CGP 52608 [PMID 28238834]; Copper [PMID 20971185]; aflatoxin B1 [PMID 30157460]; benzo[a]pyrene [PMID 27901495]; bisphenol A [PMID 25181051, 30816183, 31601247, 31715268, 34947998]; butanal [PMID 26079696]; cisplatin [PMID 27392435]; hydralazine [PMID 17183730]; microcystin-LR [PMID 29518473]; nickel atom [PMID 24768652, 25583101]; progesterone [PMID 21795739]; propanal [PMID 26079696]; valproic acid [PMID 17183730, 29154799]; vorinostat [PMID 27188386].
NALCN is in a complex with RORA.